Smad1: innate immunity interactions
Curated in InnateDB. Organism: Mus musculus.

- Smad1 interacts with Hoxd13 (physical association). anti tag coimmunoprecipitation, fibroblast, embryonic fibroblast cell line, PMID 16087734; affinity chromatography technology, PMID 16087734
- Smad1 interacts with Zfyve16 (physical association). coimmunoprecipitation, skeletal muscle myoblast, myoblast cell line, PMID 17356069
- Smad1 physically interacts with Map3k7 (physical interaction). coimmunoprecipitation, kidney cell line, PMID 15911626; pull down, PMID 19536134
- Smad4 interacts with Smad1 (physical association). anti tag coimmunoprecipitation, epithelial cell, cervical cancer cell line, PMID 19661464
- Tbx20 interacts with Smad1 (physical association). pull down, epithelial cell, cervical cancer cell line, PMID 19661464; anti tag coimmunoprecipitation, epithelial cell, cervical cancer cell line, PMID 19661464